MetaCyc pathway class: Fermentation to Short-Chain Fatty Acids

ModelSEED biochemistry holds 117 reactions in this class.

Broader classes: ; Generation of Precursor Metabolite and Energy

Narrower classes: Acetaldehyde Biosynthesis; Fermentation to Acetate; Fermentation to Butanoate; Fermentation to Lactate; Fermentation to Propanoate; Pyruvate Fermentation to Acetate; Pyruvate Fermentation to Ehanol; pyruvate fermentation to lactate; Pyruvate Fermentation to Propanoate

Pathways whose reactions all fall in this class (61):
- (S)-propane-1,2-diol degradation (5 reactions)
- 4-aminobutanoate degradation V (8 reactions)
- acetaldehyde biosynthesis I (1 reactions)
- acetaldehyde biosynthesis II (1 reactions)
- acetate and ATP formation from acetyl-CoA I (2 reactions)
- acetate and ATP formation from acetyl-CoA II (1 reactions)
- acetate formation from acetyl-CoA (succinate) (1 reactions)
- acetyl-CoA fermentation to butanoate II (8 reactions)
- acetylene degradation (5 reactions)
- anaerobic energy metabolism (invertebrates, mitochondrial) (11 reactions)
- Bifidobacterium shunt (20 reactions)
- D-sorbitol biosynthesis I (3 reactions)
- D-sorbitol degradation II (2 reactions)
- ethanol degradation I (2 reactions)
- fermentation to 2-methylbutanoate (6 reactions)
- glycolate degradation II (1 reactions)
- glycolysis I (from glucose 6-phosphate) (15 reactions)
- glycolysis II (from fructose 6-phosphate) (12 reactions)
- glycolysis III (from glucose) (14 reactions)
- heterolactic fermentation (25 reactions)
- hexitol fermentation to lactate, formate, ethanol and acetate (21 reactions)
- homolactic fermentation (15 reactions)
- hydrogen production III (2 reactions)
- hydrogen production VIII (2 reactions)
- L-alanine biosynthesis II (1 reactions)
- L-alanine degradation II (to D-lactate) (3 reactions)
- L-alanine degradation III (1 reactions)
- L-alanine fermentation to propanoate and acetate (12 reactions)
- L-glutamate degradation I (1 reactions)
- L-glutamate degradation V (via hydroxyglutarate) (12 reactions)
- L-glutamate degradation VI (to pyruvate) (4 reactions)
- L-glutamate degradation VII (to butanoate) (15 reactions)
- L-glutamate degradation VIII (to propanoate) (12 reactions)
- L-lysine fermentation to acetate and butanoate (11 reactions)
- L-malate degradation II (1 reactions)
- mannitol degradation I (1 reactions)
- mixed acid fermentation (17 reactions)
- pentose phosphate pathway (oxidative branch) I (4 reactions)
- propanoyl CoA degradation I (4 reactions)
- pyruvate fermentation to acetate and alanine (4 reactions)
- pyruvate fermentation to acetate and lactate I (4 reactions)
- pyruvate fermentation to acetate and lactate II (5 reactions)
- pyruvate fermentation to acetate I (4 reactions)
- pyruvate fermentation to acetate II (3 reactions)
- pyruvate fermentation to acetate III (3 reactions)
- pyruvate fermentation to acetate IV (3 reactions)
- pyruvate fermentation to acetate V (3 reactions)
- pyruvate fermentation to acetate VI (4 reactions)
- pyruvate fermentation to acetate VII (4 reactions)
- pyruvate fermentation to acetate VIII (2 reactions)
- pyruvate fermentation to butanoate (9 reactions)
- pyruvate fermentation to ethanol I (3 reactions)
- pyruvate fermentation to ethanol II (2 reactions)
- pyruvate fermentation to ethanol III (4 reactions)
- pyruvate fermentation to lactate (1 reactions)
- pyruvate fermentation to propanoate I (8 reactions)
- pyruvate fermentation to propanoate II (acrylate pathway) (5 reactions)
- reductive monocarboxylic acid cycle (3 reactions)
- succinate fermentation to butanoate (8 reactions)
- superpathway of Clostridium acetobutylicum acidogenic fermentation (11 reactions)
- superpathway of fermentation (Chlamydomonas reinhardtii) (11 reactions)